Ortholog: kelch-like protein 2/3
KEGG ortholog K10443
Symbol: KLHL2_3

[Diseases]
  Hyperkalemic distal renal tubular acidosis (RTA type 4) (H00243)
  Renal tubular acidosis (H02310)

[Functional classification]
  KEGG Orthology (KO) > Brite Hierarchies > Protein families: genetic information processing > Ubiquitin system
  Ubiquitin system > Ubiquitin ligases (E3) > Multi subunit type E3 > Cul3 complex > Adoptor and target recognizing subunit (BTB)

[Genes in model organisms]
  Homo sapiens (human): KLHL2, KLHL3
  Mus musculus (house mouse): Klhl3, Klhl2
  Drosophila melanogaster (fruit fly): kel
  Caenorhabditis elegans (nematode): kel-1
  Rattus norvegicus (rat): Klhl2, Klhl3
  Danio rerio (zebrafish): klhl2, klhl3

[References]
  Ohta A et al. The CUL3-KLHL3 E3 ligase complex mutated in Gordon's hypertension syndrome interacts with and ubiquitylates WNK isoforms: disease-causing mutations in KLHL3 and WNK4 disrupt interaction. Biochem J 451:111-22 (2013) doi:10.1042/BJ20121903
